# XRCC5 (X-ray repair cross complementing 5)

Organism: Homo sapiens
Source: HTRIdb
Content: experimentally verified transcription factor binding to human genes, grouped by technique and paper

Electrophoretic Mobility Shift Assay, PMID 11196700 (1):
ALOX15
